Tetrahydrofolate interconversion in Nostoc punctiforme (strain ATCC 29133 / PCC 73102)

Class: One-carbon metabolism

Member: Bifunctional protein FolD, gene folD (Npun_F3769), UniProt B2J442, EC 1.5.1.5, 3.5.4.9
  (6R)-5,10-methylene-5,6,7,8-tetrahydrofolate + NADP(+) = (6R)-5,10-methenyltetrahydrofolate + NADPH [RHEA:22812]
  (6R)-5,10-methenyltetrahydrofolate + H2O = (6R)-10-formyltetrahydrofolate + H(+) [RHEA:23700]
  Function: Catalyzes the oxidation of 5,10-methylenetetrahydrofolate to 5,10-methenyltetrahydrofolate and then the hydrolysis of 5,10-methenyltetrahydrofolate to 10-formyltetrahydrofolate.
  Evidence for the pathway: by sequence model
Member: Serine hydroxymethyltransferase, gene glyA (Npun_F5156), UniProt B2J2A2, EC 2.1.2.1
  (6R)-5,10-methylene-5,6,7,8-tetrahydrofolate + glycine + H2O = (6S)-5,6,7,8-tetrahydrofolate + L-serine [RHEA:15481]
  Cofactors: pyridoxal 5'-phosphate
  Location: Cytoplasm
  Function: Catalyzes the reversible interconversion of serine and glycine with tetrahydrofolate (THF) serving as the one-carbon carrier. This reaction serves as the major source of one-carbon groups required for the biosynthesis of purines, thymidylate, methionine, and other important biomolecules. Also exhibits THF-independent aldolase activity toward beta-hydroxyamino acids, producing glycine and aldehydes, via a retro-aldol mechanism.
  Evidence for the pathway: by sequence model
